Reaction: H2O + ABZ-Thr-Ser-Ala-Val-Leu-Gln-Ser-Gly-Phe-Arg-Tyr(NO2)Gly-NH2 <-> Ser-Gly-Phe-Arg-Tyr(NO2)Gly-NH2 + ABZ-Thr-Ser-Ala-Val-Leu-Gln (SABIO-RK)

SARS coronavirus: SARS coronavirus main proteinase (EC 3.4.22.69), 1a (P0C6U8), rep (P0C6X7). Source: Development of a red-shifted fluorescence-based assay for SARS-coronavirus 3CL protease: identification of a novel class of anti-SARS agents from the tropical marine sponge Axinella corrugata (PMID 16895476).
  H2O + ABZ-Thr-Ser-Ala-Val-Leu-Gln-Ser-Gly-Phe-Arg-Tyr(NO2)Gly-NH2 => Ser-Gly-Phe-Arg-Tyr(NO2)Gly-NH2 + ABZ-Thr-Ser-Ala-Val-Leu-Gln; rate law Michaelis-Menten; recombinant; pH 7.3, 30 °C; kcat 0.006333 ± 0.0001667 s^-1, Km(ABZ-Thr-Ser-Ala-Val-Leu-Gln-Ser-Gly-Phe-Arg-Tyr(NO2)Gly-NH2) 0.000146 ± 1.9e-05 M, concentration(unknown compound) 1.75e-07 M